Carotenoids
Mus musculus, Comparative Toxicogenomics Database, MeSH D002338

Carotenoids results in increased activity of protein:
- Cat (PMID 29205955)

Carotenoids results in decreased expression of mRNA:
- Pparg (PMID 11237167)

Carotenoids results in increased expression of mRNA:
- Rarg (PMID 11237167)

Carotenoids results in increased expression of protein:
- Sod2 (PMID 21106934)

Interactions in context:
- BCO2 gene mutant form results in decreased metabolism of Carotenoids (PMID 21106934)
- [BCO2 gene mutant form results in decreased metabolism of Carotenoids] which results in increased abundance of Carotenoids (PMID 21106934)
- [[BCO2 gene mutant form results in decreased metabolism of Carotenoids] which results in increased abundance of Carotenoids] which results in increased expression of SOD2 protein (PMID 21106934)
- BCO2 protein results in increased oxidation of and results in increased cleavage of Carotenoids (PMID 21106934)

Effects on cell and tissue processes:
- Carotenoids results in increased negative regulation of glutathione peroxidase activity, in Ovary (PMID 29205955)
- Carotenoids results in increased positive regulation of reactive oxygen species metabolic process, in Ovary (PMID 29205955)
- [Carotenoids results in increased positive regulation of reactive oxygen species metabolic process] which results in decreased abundance of Reactive Oxygen Species, in Ovary (PMID 29205955)
